MNXR174806: ATP phosphohydrolase (disaccharide-importing)

Reaction: N,N'-diacetylchitobiose (MNXM1106005) [side 1] + H(+) (MNXM1) [side 1] + ADP (MNXM40333) [side 1] + phosphate (MNXM9) [side 1] = N,N'-diacetylchitobiose (MNXM1106005) [side 2] + ATP (MNXM3) [side 1] + H2O (WATER) [side 1]
Mass and charge balanced. Transport between compartments.
Compounds:
- N,N'-diacetylchitobiose (MNXM1106005; chebi:28681), C16H28N2O11, charge 0, SMILES CC(=O)N[C@H]1[C@H](O[C@H]2[C@H](O)[C@@H](NC(C)=O)C(O)O[C@@H]2CO)O[C@H](CO)[C@@H](O)[C@@H]1O
- H(+) (MNXM1; mnx:PROTON), H, charge 1, SMILES [H+]
- ADP (MNXM40333; chebi:456216), C10H12N5O10P2, charge -3, SMILES NC1=NC=NC2=C1N=CN2[C@@H]1O[C@H](COP(=O)([O-])OP(=O)([O-])[O-])[C@@H](O)[C@H]1O
- phosphate (MNXM9; chebi:43474), HO4P, charge -2, SMILES [H]OP(=O)([O-])[O-]
- ATP (MNXM3; chebi:30616), C10H12N5O13P3, charge -4, SMILES NC1=NC=NC2=C1N=CN2[C@@H]1O[C@H](COP(=O)([O-])OP(=O)([O-])OP(=O)([O-])[O-])[C@@H](O)[C@H]1O
- H2O (WATER; mnx:WATER), H2O, charge 0, SMILES [H]O[H]
EC numbers: 3.6.3.18 (Transferred entry: 7.5.2.2)

The same reaction in each source database:
- MetaCyc TRANS-RXN-513: N,N'-diacetylchitobiose [outside] + ATP [inside] + H2O [inside] => N,N'-diacetylchitobiose [inside] + ADP [inside] + phosphate [inside] + H+ [inside]
- ModelSEED rxn18486 (ATP phosphohydrolase (disaccharide-importing); 3.6.3.18-RXN.ce.metaexp.CHITOBIOSE_CHITOBIOSE; oligosaccharide-transporting ATPase): H2O [inside] + ATP [inside] + Chitobiose [outside] = ADP [inside] + Phosphate [inside] + H+ [inside] + Chitobiose [inside]
